an N-fatty acyl-taurine (cpd37353) in ModelSEED biochemistry

formula C3H5NO4RS, charge -1; SMILES *C(=O)NCCS(=O)(=O)[O-]

Synonyms: an N-acyltaurine; fatty acid-taurine conjugate anion

MetaCyc N-Acyltaurines; ChEBI 132040

Formed in:
- Taurine + C26-CoA <=> CoA + H+ + an N-fatty acyl-taurine (rxn52886)
Consumed in:
- H2O + H+ + an N-fatty acyl-taurine <=> Carboxylic acid + Taurine (rxn55409)